Alterations, Cellular proliferation / hyperplasia leads to prostatic intraepithelial neoplasia
Key event relationship 2911, AOP-Wiki
Upstream event: Alterations, Cellular proliferation / hyperplasia
Downstream event: prostatic intraepithelial neoplasia

Part of:
- Androgen receptor activation leading to prostate cancer (AOP 495)